MNXR201267: reaction in the MetaNetX namespace

Reaction: 3beta,7beta-dihydroxy-5alpha-androstan-17-one + NADP(+) = H(+) + 3beta-hydroxy-5alpha-androstane-7,17-dione + NADPH
Mass and charge balanced.
Compounds:
- 3beta,7beta-dihydroxy-5alpha-androstan-17-one (MNXM1374882; chebi:183809), C19H30O3, charge 0, SMILES C[C@]12CC[C@H](O)C[C@@H]1C[C@H](O)[C@@H]1[C@@H]2CC[C@]2(C)C(=O)CC[C@@H]12
- NADP(+) (MNXM5; chebi:58349), C21H25N7O17P3, charge -3, SMILES NC(=O)C1=CC=C[N+]([C@@H]2O[C@H](COP(=O)([O-])OP(=O)([O-])OC[C@H]3O[C@@H](N4C=NC5=C4N=CN=C5N)[C@H](OP(=O)([O-])[O-])[C@@H]3O)[C@@H](O)[C@H]2O)=C1
- H(+) (MNXM1; mnx:PROTON), H, charge 1, SMILES [H+]
- 3beta-hydroxy-5alpha-androstane-7,17-dione (MNXM36969; chebi:79834), C19H28O3, charge 0, SMILES C[C@]12CC[C@H](O)C[C@@H]1CC(=O)[C@@H]1[C@@H]2CC[C@]2(C)C(=O)CC[C@@H]12
- NADPH (MNXM738702; chebi:57783), C21H26N7O17P3, charge -4, SMILES NC(=O)C1=CN([C@@H]2O[C@H](COP(=O)([O-])OP(=O)([O-])OC[C@H]3O[C@@H](N4C=NC5=C4N=CN=C5N)[C@H](OP(=O)([O-])[O-])[C@@H]3O)[C@@H](O)[C@H]2O)C=CC1

The same reaction in each source database:
- Rhea 69456: 3beta-hydroxy-5alpha-androstane-7,17-dione + NADPH + H(+) = 3beta,7beta-dihydroxy-5alpha-androstan-17-one + NADP(+)
